Left side:
- (R)-pantothenate (inside): CHEBI:29032; formula C9H16NO5, charge -1; SMILES CC(C)(CO)[C@@H](O)C(=O)NCCC(=O)[O-]
- Na(+) [sodium(1+)] (inside): CHEBI:29101; formula Na, charge 1; SMILES [Na+]
Right side:
- (R)-pantothenate (outside): CHEBI:29032; formula C9H16NO5, charge -1; SMILES CC(C)(CO)[C@@H](O)C(=O)NCCC(=O)[O-]
- Na(+) [sodium(1+)] (outside): CHEBI:29101; formula Na, charge 1; SMILES [Na+]
Reaction SMILES (left to right): CC(C)(CO)[C@@H](O)C(=O)NCCC(=O)[O-].[Na+]>>CC(C)(CO)[C@@H](O)C(=O)NCCC(=O)[O-].[Na+]
Status: approved, transport across a membrane, chemically balanced.

Enzymes curated in Swiss-Prot (2 proteins, 2 organisms):
- Escherichia coli (strain K12): panF, Sodium/pantothenate symporter (P16256; physiological direction right-to-left; experimental; PMID:3888959)
- Haemophilus influenzae (strain ATCC 51907 / DSM 11121 / KW20 / Rd): panF, Sodium/pantothenate symporter (P44963; physiological direction right-to-left; by similarity)

Literature: PMID:3888959

These participants make up RHEA:29927: (R)-pantothenate(in) + Na(+)(in) = (R)-pantothenate(out) + Na(+)(out)
Cross-references: EcoCyc TRANS-RXN-117; MetaCyc TRANS-RXN-117
